PathWhiz spontaneous reactions

2-Amino-3-oxo-4-phosphonooxybutyrate + Hydrogen Ion => 2-Amino-3-phosphonopropionic acid + Carbon dioxide
Hydroxymethylbilane => Coproporphyrinogen I
Hydroxymethylbilane => Uroporphyrinogen I + Water
β-D-glucose 1-phosphate => α-D-glucose-1-phosphate
β-D-Glucose 6-phosphate <=> Glucose 6-phosphate
α-D-Glucose 1-phosphate <=> Glucose 1-phosphate
β-D-glucose 1-phosphate <=> Glucose 1-phosphate
α-D-glucose-1-phosphate <=> Glucose 1-phosphate
α-D-Glucose <=> β-D-Glucose
NAD + Coenzyme A + Pyruvic acid => Acetyl-CoA + Carbon dioxide + NADH
Butyryl-CoA + an oxidized electron-transfer flavoprotein  + Hydrogen Ion => Crotonoyl-CoA + Reduced electron-transfer flavoprotein
Decanoyl-CoA + Hydrogen Ion + an oxidized electron-transfer flavoprotein  => Reduced electron-transfer flavoprotein + (2E)-Decenoyl-CoA
Hexanoyl-CoA + Hydrogen Ion + an oxidized electron-transfer flavoprotein  => Reduced electron-transfer flavoprotein + (2E)-Hexenoyl-CoA
Lauroyl-CoA + Hydrogen Ion + an oxidized electron-transfer flavoprotein  => (2E)-Dodecenoyl-CoA + Reduced electron-transfer flavoprotein
Tetradecanoyl-CoA  + Hydrogen Ion + an oxidized electron-transfer flavoprotein  => Reduced electron-transfer flavoprotein + (2E)-Tetradecenoyl-CoA
Hydrogen Ion + Octanoyl-CoA + an oxidized electron-transfer flavoprotein  => Reduced electron-transfer flavoprotein + (2E)-Octenoyl-CoA
Palmityl-CoA + Hydrogen Ion + an oxidized electron-transfer flavoprotein  => Reduced electron-transfer flavoprotein + (2E)-Hexadecenoyl-CoA
Stearoyl-CoA + Hydrogen Ion + an oxidized electron-transfer flavoprotein  => Reduced electron-transfer flavoprotein + (2E)-Octadecenoyl-CoA
4-deoxy-4-formamido-α-L-arabinopyranosyl ditrans,octacis-undecaprenyl phosphate + Water => 4-Amino-4-deoxy-α-L-arabinopyranosyl di-trans,octa-cis-undecaprenyl phosphate + Formic acid
2-Hydroxy-2,4-pentadienoate => 2-oxopent-4-enoate
cis-Aconitic acid => trans-Aconitic acid
Salicylic acid + marR DNA-binding transcriptional repressor <=> MarR-salicylate
6-Carboxy-5,6,7,8-tetrahydropterin + Hydrogen Ion => 7-Deaza-7-carboxyguanine + Ammonium
7-Aminomethyl-7-carbaguanine <=> 7-Aminomethyl-7-deazaguanosine
(R) 2,3-Dihydroxy-3-methylvalerate <=> (R)-2,3-Dihydroxy-isovalerate
Fructose 6-phosphate <=> β-D-Fructose 6-phosphate
(2Z)-2-hydroxypenta-2,4-dienoate => 2-oxopent-4-enoate
3-Methyl-2-oxovaleric acid <=> 2-Keto-3-methyl-valerate
Glucosamine 6-phosphate => D-glucosamine 6-phosphate
Biotinylated [BCCP monomer] => a biotinylated [BCCP dimer]
reduced thioredoxin + oxidized electron acceptor => oxidized thioredoxin  + reduced electron acceptor
β-D-ribofuranose <=> D-Ribose
L-2-Amino-3-oxobutanoic acid + Hydrogen Ion => Carbon dioxide + Aminoacetone
2-aminoprop-2-enoate => 2-iminopropanoate
Acetylhomoserine + L-Cysteine => Acetic acid + Hydrogen Ion + L-Cystathionine
keto-D-fructose => β-D-fructofuranose
Homocitric acid => Water + cis-homoaconitate
2-Amino-3-carboxymuconic acid semialdehyde => Water + Quinolinic acid
(E)-indol-3-ylacetaldoxime => (Z)-indol-3-ylacetaldoxime
Methacrylyl-CoA + Water => (S)-3-Hydroxyisobutyryl-CoA
CDP-DG(16:0/16:0) + Ethanolamine => Cytidine monophosphate + Hydrogen Ion + PE(16:0/16:0)
Oxalacetic acid => Citric acid
9'-hydroxyabscisate => neophaseate
8'-hydroxyabscisate => phaseic acid
Betaine aldehyde hydrate <=> Betaine aldehyde + Water
epoxypheophorbide a + Water => red chlorophyll catabolite
D-Arabinose 5-phosphate => D-arabinofuranose 5-phosphate
2-Acylglycerol => 1-Monoacylglycerol
MG1(0:0/16:0/0:0) => MG2(16:0/0:0/0:0)
MG(0:0/18:1(9Z)/0:0) => MG(18:1(9Z)/0:0/0:0)
MG(0:0/18:1(11Z)/0:0) => MG(18:1(11Z)/0:0/0:0)
MG(0:0/16:0/0:0) => MG(16:0/0:0/0:0)
MG(0:0/18:2(9Z,12Z)/0:0) => MG(18:2(9Z,12Z)/0:0/0:0)
MG(0:0/18:3(6Z,9Z,12Z)/0:0) => MG(18:3(6Z,9Z,12Z)/0:0/0:0)
MG(0:0/18:3(9Z,12Z,15Z)/0:0) => MG(18:3(9Z,12Z,15Z)/0:0/0:0)
MG(0:0/20:0/0:0) => MG(20:0/0:0/0:0)
MG(0:0/20:1(11Z)/0:0) => MG(20:1(11Z)/0:0/0:0)
MG(0:0/20:1(13Z)/0:0) => MG(20:1(13Z)/0:0/0:0)
MG(0:0/22:0/0:0) => MG(22:0/0:0/0:0)
MG(0:0/18:0/0:0) => MG(18:0/0:0/0:0)
MG(0:0/22:1(13Z)/0:0) => MG(22:1(13Z)/0:0/0:0)
Aryl hydrocarbon receptor + Heat shock protein HSP 90-alpha + 2,3,7,8-tetrachlorodibenzo-p-dioxin => AHR-complex-ligand
AHR-complex-ligand => Heat shock protein HSP 90-alpha + AHR-ligand
AHR-ligand + Aryl hydrocarbon receptor nuclear translocator => AHR-ligand-ARNT
DG + Calcium => Protein kinase C alpha type
Protein kinase C => Transcription factor AP-1
GTPase HRas with GDP => Ral guanine nucleotide dissociation stimulator
Ral guanine nucleotide dissociation stimulator => Ras-related protein Ral-A
Ras-related protein Ral-A => RalA-binding protein 1
RalA-binding protein 1 => Cell division control protein 42 homolog with GTP + Ras-related C3 botulinum toxin substrate 1
Ras-related protein Ral-A => PI3K
GTPase HRas with GDP => PI3K
PIP3 => akt murine thymoma viral oncogene homolog 1
akt murine thymoma viral oncogene homolog 1 => Bcl2-associated agonist of cell death
akt murine thymoma viral oncogene homolog 1 => Bcl2-associated agonist of cell death + Apoptosome-procaspase 9 complex + SMAD3-SMAD4-FOXO4 complex + Inhibitor of nuclear factor kappa-B kinase subunit alpha
Bcl2-associated agonist of cell death => Bcl-2-like protein 1
Bcl2-associated agonist of cell death => BCL2L1
PIP3 => Guanine nucleotide exchange factor VAV3
Ras-related C3 botulinum toxin substrate 1 => NFKB1
RAF1 => MAP2K1
Inactive Dual specificity mitogen-activated protein kinase kinase 2 => Mitogen-activated protein kinase 3
MAP2K1 => Mitogen-activated protein kinase 3
Mitogen-activated protein kinase 3 => ELK1
Selenite => Selenodiglutathione
Selenodiglutathione => glutathioselenol
glutathioselenol => Hydrogen selenide
L-xylo-Hexulonolactone => Ascorbic acid + Hydrogen Ion
7,8-dihydropterin + Pyrimidodiazepine => Drosopterin + Water
7,8-dihydrolumazine + Pyrimidodiazepine => Aurodrosopterin + Water
[RELA,NFKB1 Complex:an acetyl-[acp]] + Histone deacetylase 3 => RELA,NFKB1 Complex
[p300, CREB complex:NFKB1, RELA complex + acetyl] + Histone deacetylase 3 => NFKB1, RELA Complex
Diketol => 3β,5β-Ketodiol
Pyrimidodiazepine + 7,8-dihydrolumazine => Aurodrosopterin + Water
(3R)-11-cis-3-hydroxyretinal + Retinoid-binding protein => (3R)-11-cis-3-hydroxyretinal-[retinoid-binding protein]
(3R)-all-trans-3-Hydroxyretinal + Retinoid-binding protein => (3R)-all-trans-3-hydroxyretinal-[retinoid-binding protein]
Selenite + 4 Glutathione + 2 Hydrogen Ion => Selenodiglutathione + Oxidized glutathione + 3 Water
Selenodiglutathione + Glutathione => Oxidized glutathione + glutathioselenol
Isonicotinoyl radical + NAD => Isonicotinoyl-NAD adduct
Isonicotinoyl radical + NADP => Isonicotinoyl-NADP adduct
Ribose-1-arsenate + Dihydrolipoate + Hydrogen Ion => Arsenite + (R)-lipoic acid + D-ribofuranose
L-Dopachrome + Hydrogen Ion => Carbon dioxide + 5,6-Dihydroxyindole
TGF-beta receptor type-1 + Vinculin => MMP-9
TGF-β + Vinculin => MMP-9
TGF-beta receptor type-1 + Vinculin + E-Cadherin => MMP-9 + Vimentin + E-Cadherin
TGF-beta receptor type-1 + Vinculin + E-Cadherin => MMP-9 + Vimentin
Hydrogen Ion + 2-[2-(methylsulfanyl)ethyl]-3-oxobutanedioate => Carbon dioxide + 5-(methylsulfanyl)-2-oxopentanoate
N,N-dihydroxy-L-tryptophan + Hydrogen Ion => (E)-indol-3-ylacetaldoxime + Carbon dioxide + Water
(+)-7-epi-jasmonate <=> Jasmonic acid
Leucodopachrome + Dopaquinone => L-Dopa + L-Dopachrome
Dopaquinone + L-Cysteine => Cysteinyldopa
L-Dopachrome => 5,6-Dihydroxyindole + Carbon dioxide
(R)-2-hydroperoxy-α-linolenic acid + Hydrogen Ion => (all-Z)-8,11,14-Heptadecatrienal + Water + Carbon dioxide
Lauroyl-CoA + Hydrogen Ion + an oxidized electron-transfer flavoprotein  => (2E)-Octenoyl-CoA + Reduced electron-transfer flavoprotein
Glucosa <=> Glucosa 6-fosfato